Reaction: sphingoid base 1-phosphate phosphohydrolase
KEGG reaction R13685

## Equation
Sphingoid base 1-phosphate + H2O <=> Sphingoid base + Orthophosphate

## Enzymes
- sphingoid-base-1-phosphate phosphatase (EC 3.1.3.114)
